FURIN: innate immunity interactions
Curated in InnateDB. Organism: Homo sapiens.

FURIN cleaves FLG (protein cleavage; FURIN as enzyme, FLG as enzyme target). cleavage assay, fibroblast, kidney, PMID 11380615
Furin cleaves profilaggrin (protein cleavage; FURIN as enzyme, FLG as enzyme). protease assay, fibroblast, kidney, PMID 11380615